Curated chemical-gene interactions, Comparative Toxicogenomics Database
Organism: Homo sapiens

Interactions in context:
- AKR1C1 protein results in increased abundance of the compound (PMID 14672942)
- AKR1C2 protein results in increased abundance of the compound (PMID 14672942)
- AKR1C2 protein results in increased oxidation of the compound (PMID 14672942)
- NADP inhibits the reaction [AKR1C2 protein results in increased oxidation of the compound] (PMID 14672942)
- AKR1C3 protein results in increased abundance of the compound (PMID 14672942)
- AKR1C3 protein results in increased oxidation of the compound (PMID 14672942)
- NADP inhibits the reaction [AKR1C3 protein results in increased oxidation of the compound] (PMID 14672942)
- AKR1C4 protein results in increased abundance of the compound (PMID 14672942)
- AKR1C4 protein results in increased oxidation of the compound (PMID 14672942)
- NADP inhibits the reaction [AKR1C4 protein results in increased oxidation of the compound] (PMID 14672942)
- SULT2A1 protein results in increased sulfation of the compound (PMID 15635043)

Compound: Hydroxysteroids (MeSH D006914)
